Rhoq: innate immunity interactions
Curated in InnateDB. Organism: Mus musculus.

- Stat4 interacts with Rhoq (transcriptional regulation; Rhoq dna). chromatin immunoprecipitation array, CD4-positive helper T cell, PMID 19710469